MNXR157987: reaction in the MetaNetX namespace

Reaction: (R)-2-hydroxyisocaproyl-CoA = 2-Isocaprenoyl-CoA + H2O
Not balanced or not checked.
Compounds:
- (R)-2-hydroxyisocaproyl-CoA (MNXM1093084; biggM:h2isocapcoa)
- 2-Isocaprenoyl-CoA (MNXM1093243; biggM:isocaprecoa)
- H2O (WATER; mnx:WATER), H2O, charge 0, SMILES [H]O[H]

The same reaction in each source database:
- BiGG H2CD: H2O H2O + 2-Isocaprenoyl-CoA = H+ + (R)-2-hydroxyisocaproyl-CoA
